MNXR168632: reaction in the MetaNetX namespace

Reaction: (2E,4E,8Z,11Z,14Z)-eicosapentaenoyl-CoA = (3E,5Z,8Z,11Z,14Z)-eicosapentaenoyl-CoA
Mass and charge balanced.

The same reaction in each source database:
- Rhea 45224: (3E,5Z,8Z,11Z,14Z)-eicosapentaenoyl-CoA = (2E,4E,8Z,11Z,14Z)-eicosapentaenoyl-CoA
